Complex: FLT1-NRP2-VEGF121 complex
Organism: Mammalia
Source: CORUM 5.0

Subunits:
FLT1
NRP2
VEGFA